Organism: Homo sapiens

Regulation collected from pathway and interaction resources:
1. WHR1 (Winged helix repair factor 1) acts on [this gene product] [HPRD, PhosphoPoint, SPIKE; PMID 14667819, 17145710]
2. AR (Androgen receptor) regulates transcription of [this gene product] [DoRothEA-reviews, DoRothEA confidence A; PMID 17721441]
3. SOX9 (Transcription factor SOX-9) represses transcription of [this gene product] [GEREDB, JASPAR, SIGNOR, TRRUST, DoRothEA confidence A; PMID 19273910]
4. Binding partners, no direction known: ELOC [HINT, IntAct; PMID 21822215, 23460923]

Intercellular roles and location: intracellular, plasma membrane

Target: PRAME
Identifier: P78395
Protein name: Melanoma antigen preferentially expressed in tumors